# histidine-containing phosphotransfer peotein
KEGG ortholog K14490
Symbol: AHP

## Pathways
Plant hormone signal transduction (map04075)

## Genes in model organisms
Arabidopsis thaliana (thale cress): AHP5, HP6, AHP4, AHP1, AHP2, AT4G04402, AHP3
Oryza sativa japonica (Japanese rice): OsHpt5, OsHpt1, OsHpt4, AHP1, AHP2

## Cross-references
GO: 0009927

## References
Suzuki T et al. Compilation and characterization of histidine-containing phosphotransmitters implicated in His-to-Asp phosphorelay in plants: AHP signal transducers of Arabidopsis thaliana. Biosci Biotechnol Biochem 64:2486-9 (2000) doi:10.1271/bbb.64.2486
Miyata S et al. Characterization of genes for two-component phosphorelay mediators with a single HPt domain in Arabidopsis thaliana. FEBS Lett 437:11-4 (1998) PMID:9804162
